A drug

## Properties
- Formula: (C6H9NO)n

## Efficacy
- Pharmaceutic aid (dispersing, suspending)

The drug described above: Povidone (JP18/USP/INN)
KEGG drug D02295
Also called: Polyvinylpyrrolidone; Vinisil (TN)

## Classification
- Classification of Japanese OTC drugs > Agents for ophthalmologic use > 65 Artificial tear
- Risk category of Japanese OTC drugs > Third-class OTC drugs > Inorganic and organic chemicals > Polyvinylpyrrolidone
- Drugs listed in the Japanese Pharmacopoeia > Chemicals

## Comment
- Same as: C19509

## Cross-references
- CAS: 9003-39-8
- PubChem: 7849354
